Organism: Homo sapiens
Source: CancerGeneCensus, tissue type

Members (8):
1. BCOR, FOXO4, FUS, KAT6B, LPP, NCOA2, PBX1, TAF15

Category: L;M